Curated chemical-gene interactions, Comparative Toxicogenomics Database
Organism: Homo sapiens

The compound results in increased expression of protein:
- CDKN1A (PMID 14623034)
- HIF1A (PMID 26768367)

The compound results in increased activity of protein:
- SERPINC1 (PMID 29458015)

The compound results in decreased expression of protein:
- SIRT1 (PMID 26768367)

Interactions in context:
- the compound inhibits the reaction [SLC19A3 protein results in increased uptake of Metformin] (PMID 26528626)
- the compound inhibits the reaction [SLC19A3 protein results in increased uptake of Thiamine] (PMID 26528626)
- the compound inhibits the reaction [SLC22A2 protein results in increased uptake of 4-(4-dimethylaminostyryl)-1-methylpyridinium] (PMID 21599003)
- the compound inhibits the reaction [SLC47A1 protein results in increased uptake of 1-Methyl-4-phenylpyridinium] (PMID 22419765)
- the compound inhibits the reaction [SLC47A2 protein results in increased uptake of 1-Methyl-4-phenylpyridinium] (PMID 22419765)

Effects on cell and tissue processes:
- the compound results in increased apoptotic process, in Cell Line, Tumor (PMID 14623034)
- the compound results in increased apoptotic process, in Prostate, Cell Line, Tumor (PMID 14623034)
- the compound results in decreased cell cycle, in Cell Line, Tumor (PMID 14623034)
- the compound results in decreased cell population proliferation, in Cell Line, Tumor (PMID 14623034)
- the compound results in decreased cell population proliferation, in Prostate, Cell Line, Tumor (PMID 14623034)
- the compound results in decreased gluconeogenesis (PMID 7106342)
- the compound results in decreased monoatomic ion transport, in Lung, Epithelial Cells, Cell Line (PMID 15919715)

Compound: Phenformin (MeSH D010629)
